A KEGG ortholog group

Reactions catalysed
* AMP + Diphosphate <=> Adenine + 5-Phospho-alpha-D-ribose 1-diphosphate (R00190)
* 1-(5'-Phosphoribosyl)-5-amino-4-imidazolecarboxamide + Diphosphate <=> 5-Amino-4-imidazolecarboxyamide + 5-Phospho-alpha-D-ribose 1-diphosphate (R04378)

Pathways
* Purine metabolism (map00230)
* Metabolic pathways (map01100)
* Nucleotide metabolism (map01232)

Diseases
* Adenine phosphoribosyltransferase deficiency (H00195)

Functional classification
* KEGG Orthology (KO) > Brite Hierarchies > Protein families: signaling and cellular processes > Exosome
* Enzymes > 2. Transferases > 2.4  Glycosyltransferases > 2.4.2  Pentosyltransferases > 2.4.2.7  this ortholog
* Exosome > Exosomal proteins > Exosomal proteins of other body fluids (saliva and urine)

Name of this ortholog: adenine phosphoribosyltransferase
KEGG ortholog K00759
Symbol: APRT, apt
EC: 2.4.2.7

Genes in model organisms
* Homo sapiens (human): APRT
* Mus musculus (house mouse): Aprt
* Drosophila melanogaster (fruit fly): Aprt
* Caenorhabditis elegans (nematode): aprt-1
* Saccharomyces cerevisiae (budding yeast): APT2, APT1
* Arabidopsis thaliana (thale cress): APT1, APT2, APT4, APT3, APT5
* Escherichia coli K-12 MG1655: apt
* Bacillus subtilis subsp. subtilis 168: apt
* Rattus norvegicus (rat): Aprt
* Danio rerio (zebrafish): aprt
* Schizosaccharomyces pombe (fission yeast): apt1
* Oryza sativa japonica (Japanese rice): 107275550, 4329972, 4336327, 4343246, 4352670
* Mycobacterium tuberculosis H37Rv: apt
* Pseudomonas aeruginosa PAO1: apt
* Synechocystis sp. PCC 6803: apt

Cross-references
* COG: COG0503
* GO: 0003999

References
* Alfonzo JD et al. APT1, but not APT2, codes for a functional adenine phosphoribosyltransferase in Saccharomyces cerevisiae. J Bacteriol 181:347-52 (1999) PMID:9864350
